Reaction: 1-(1-Alkenyl)-sn-glycero-3-phosphate + Acyl-CoA <=> 2-Acyl-1-(1-alkenyl)-sn-glycero-3-phosphate + CoA
KEGG reaction R07382

Equation
1-(1-Alkenyl)-sn-glycero-3-phosphate + Acyl-CoA <=> 2-Acyl-1-(1-alkenyl)-sn-glycero-3-phosphate + CoA

Compounds
- CoA (C00010, C21H36N7O16P3S)
- Acyl-CoA (C00040, C22H35N7O17P3SR)
- 1-(1-Alkenyl)-sn-glycero-3-phosphate (C15646, C5H10O6PR)
- 2-Acyl-1-(1-alkenyl)-sn-glycero-3-phosphate (C15647, C6H9O7PR2)

Substrate-product pairs
- CoA / Acyl-CoA (RC00004)
- 1-(1-Alkenyl)-sn-glycero-3-phosphate / 2-Acyl-1-(1-alkenyl)-sn-glycero-3-phosphate (RC00037)

Pathways
- Ether lipid metabolism (map00565)
- Metabolic pathways (map01100)

Enzymes
- (EC 2.3.1.-)

Cross-references
- RHEA: 36210
